3-Dehydro-D-glucose 6-phosphate
KEGG compound C20668

Properties
* Formula: C6H11O9P
* Exact mass: 258.0141
* Mol weight: 258.12

Reactions
* D-Glucose 6-phosphate + NAD+ <=> 3-Dehydro-D-glucose 6-phosphate + NADH + H+ (R10519, EC 1.1.1.361)
* Kanosamine 6-phosphate + 2-Oxoglutarate <=> 3-Dehydro-D-glucose 6-phosphate + L-Glutamate (R10698, EC 2.6.1.104)

Pathways
* Biosynthesis of various antibiotics (map00998)
* Metabolic pathways (map01100)
* Biosynthesis of secondary metabolites (map01110)

Modules
* Kanosamine biosynthesis, glucose-6P => kanosamine (M00877)

Cross-references
* PubChem: 172232389
